OR56A5 (olfactory receptor, family 56, subfamily A, member 5)
Signalling relations curated in SPIKE. Organism: Homo sapiens.

- Member of: Olfactory receptors-F56 (family)